# OPRL1
Organism: Homo sapiens
Protein name: Nociceptin receptor

Receptors in cell-cell communication lists:
CERS6 (Ceramide synthase 6): listed by Cellinker (via LIANA)